SCAF4: innate immunity interactions
Curated in InnateDB. Organism: Homo sapiens.

- EED interacts with SCAF4 (physical association). anti bait coimmunoprecipitation, epithelial cell, prostate gland, PMID 24457600; affinity chromatography technology, PMID 24457600